Regulator: ZKSCAN7 (zinc finger with KRAB and SCAN domains 7)
Species: Homo sapiens
Database: CollecTRI2
Regulator class: DNA-binding transcription factor
Content: signed links from curated resources and from text mining of abstracts (ExTRI2); counts in brackets are statements of an increase or a decrease

Activated targets (2):
- ELN (elastin): ExTRI2; PMID 22891920
- POU5F1 (POU class 5 homeobox 1): ExTRI2, NTNU Curated (3 up, 0 down); PMID 23314702

Repressed targets (8):
- CHEK2 (checkpoint kinase 2): NTNU Curated; PMID 14514889
- EPCAM (epithelial cell adhesion molecule): ExTRI2 (1 up, 4 down); PMID 17186549
- ERBB2 (erb-b2 receptor tyrosine kinase 2): ExTRI2; PMID 23814024
- PLN (phospholamban): ExTRI2; PMID 22828502
- PTH1R (parathyroid hormone 1 receptor): ExTRI2; PMID 15964931
- RUBCNL (rubicon like autophagy enhancer): ExTRI2; PMID 26686387
- TFPI2 (tissue factor pathway inhibitor 2): ExTRI2; PMID 26686387
- VEGFA (vascular endothelial growth factor A): ExTRI2 (1 up, 1 down); PMID 17637799, 18398429

Targets with no sign in the literature, given a positive sign by the database's default rules (3):
- DROSHA (drosha ribonuclease III): ExTRI2; PMID 20639536
- IGF2 (insulin like growth factor 2): ExTRI2; PMID 7862533
- MIR17HG (miR-17-92a-1 cluster host gene): ExTRI2; PMID 20639536
